MNXR163757: protein O-mannose beta-1,3-N-acetylgalactosaminyltransferase

Reaction: UDP + O-mannose core M3 = G13087 + UDP-N-acetyl-D-galactosamine
Not balanced or not checked.
EC numbers: 2.4.1.313 (protein O-mannose beta-1,3-N-acetylgalactosaminyltransferase)

The same reaction in each source database:
- KEGG R12292: G13087 + UDP-N-acetyl-D-galactosamine <=> O-mannose core M3 + UDP
